MNXR100829: CTP:Inositol-1-phosphate cytidylyltransferase

Reaction: CTP (MNXM1103718) + L-myo-Inositol 1-phosphate (MNXM147497) = diphosphate (MNXM11) + CDP-1L-myo-inositol (MNXM2648)
Not balanced or not checked.
Compounds:
- CTP (MNXM1103718; chebi:37563), C9H12N3O14P3, charge -4, SMILES NC1=NC(=O)N([C@@H]2O[C@H](COP(=O)([O-])OP(=O)([O-])OP(=O)([O-])[O-])[C@@H](O)[C@H]2O)C=C1
- L-myo-Inositol 1-phosphate (MNXM147497; biggM:mi1p__L)
- diphosphate (MNXM11; chebi:33019), HO7P2, charge -3, SMILES [H]OP(=O)([O-])OP(=O)([O-])[O-]
- CDP-1L-myo-inositol (MNXM2648; chebi:62573), C15H23N3O16P2, charge -2, SMILES NC1=NC(=O)N([C@@H]2O[C@H](COP(=O)([O-])OP(=O)([O-])O[C@@H]3[C@@H](O)[C@H](O)[C@@H](O)[C@H](O)[C@@H]3O)[C@@H](O)[C@H]2O)C=C1

The same reaction in each source database:
- BiGG IMPCT2 (CTP:Inositol-1-phosphate cytidylyltransferase): Diphosphate + CDP-Inositol = CTP C9H12N3O14P3 + H+ + L-myo-Inositol 1-phosphate
